DTTP biosynthesis in Brevibacillus brevis (strain 47 / JCM 6285 / NBRC 100599)

Class: Pyrimidine metabolism

Member: Thymidylate synthase, gene thyA (BBR47_43880), UniProt C0ZI91, EC 2.1.1.45
  dUMP + (6R)-5,10-methylene-5,6,7,8-tetrahydrofolate = 7,8-dihydrofolate + dTMP [RHEA:12104]
  Location: Cytoplasm
  Function: Catalyzes the reductive methylation of 2'-deoxyuridine-5'-monophosphate (dUMP) to 2'-deoxythymidine-5'-monophosphate (dTMP) while utilizing 5,10-methylenetetrahydrofolate (mTHF) as the methyl donor and reductant in the reaction, yielding dihydrofolate (DHF) as a by-product. This enzymatic reaction provides an intracellular de novo source of dTMP, an essential precursor for DNA biosynthesis.
  Evidence for the pathway: by sequence model
